# TEAD
Type: protein family
Organism: Homo sapiens
Identifier: SIGNOR-PF22
Members: TEAD1, TEAD4, TEAD2, TEAD3

Curated causal relations that act on it:
WWTR1 (WW domain-containing transcription regulator protein 1) up-regulates the activity of TEAD (protein family) by binding.
  Evidence (PMID 23431053; Homo sapiens): YAP/TAZ do not contain intrinsic DNA-binding domains but instead bind to the promoters of target genes by interacting with DNA-binding transcription factors. YAP/TAZ mainly bind to the transcription factors TEAD1–4 to regulate genes involved in cell proliferation and cell death

YAP/TAZ (protein family) up-regulates the activity of TEAD (protein family) by binding.
  Evidence (PMID 23431053; Homo sapiens): YAP/TAZ do not contain intrinsic DNA-binding domains but instead bind to the promoters of target genes by interacting with DNA-binding transcription factors. YAP/TAZ mainly bind to the transcription factors TEAD1–4 to regulate genes involved in cell proliferation and cell death

YAP1 (Transcriptional coactivator YAP1) up-regulates the activity of TEAD (protein family) by binding.
  Evidence (PMID 23431053; Homo sapiens): YAP/TAZ do not contain intrinsic DNA-binding domains but instead bind to the promoters of target genes by interacting with DNA-binding transcription factors. YAP/TAZ mainly bind to the transcription factors TEAD1–4 to regulate genes involved in cell proliferation and cell death